MNXR203394: reaction in the MetaNetX namespace

Reaction: L-lysine (MNXM1364268) + glyoxylate (MNXM69) = glycine (MNXM29) + 6-amino-2-oxohexanoate (MNXM916)
Mass and charge balanced.
Compounds:
- L-lysine (MNXM1364268; chebi:32551), C6H15N2O2, charge 1, SMILES [NH3+]CCCC[C@H]([NH3+])C(=O)[O-]
- glyoxylate (MNXM69; chebi:36655), C2HO3, charge -1, SMILES O=CC(=O)[O-]
- glycine (MNXM29; chebi:57305), C2H5NO2, charge 0, SMILES [NH3+]CC(=O)[O-]
- 6-amino-2-oxohexanoate (MNXM916; chebi:58183), C6H11NO3, charge 0, SMILES [NH3+]CCCCC(=O)C(=O)[O-]

The same reaction in each source database:
- Rhea 81623: L-lysine + glyoxylate = 6-amino-2-oxohexanoate + glycine
